KRT5: innate immunity interactions
Curated in InnateDB. Organism: Homo sapiens.

- ADRB2 physically associates with KRT5 (physical association). coimmunoprecipitation, epithelial cell, embryonic kidney cell line, PMID 23798571